conserved hypothetical protein (PA0209); also called mdcB

Organism: Pseudomonas aeruginosa PAO1
Location: Unknown
General function: phosphorylation
Specific function: triphosphoribosyl-dephospho-CoA synthase activity, ATP binding

Gene Ontology:
Function: triphosphoribosyl-dephospho-CoA synthase activity; ATP binding
Process: phosphorylation